# precorrin-6A/cobalt-precorrin-6A reductase
KEGG ortholog K05895
Symbol: cobK-cbiJ
EC: 1.3.1.54, 1.3.1.106

Reactions catalysed:
- Precorrin 6Y + NADP+ <=> Precorrin 6X + NADPH + H+ (R05150)
- Cobalt-precorrin 6 + NADH + H+ <=> Cobalt-dihydro-precorrin 6 + NAD+ (R05812)

Pathways:
- Porphyrin metabolism (map00860)
- Metabolic pathways (map01100)
- Biosynthesis of cofactors (map01240)

Modules:
- Cobalamin biosynthesis, anaerobic, uroporphyrinogen III => sirohydrochlorin => cobyrinate a,c-diamide (M00924)
- Cobalamin biosynthesis, aerobic, uroporphyrinogen III => precorrin 2 => cobyrinate a,c-diamide (M00925)

Functional classification:
- Enzymes > 1. Oxidoreductases > 1.3  Acting on the CH-CH group of donors > 1.3.1  With NAD+ or NADP+ as acceptor > 1.3.1.54  precorrin-6A reductase
- Enzymes > 1. Oxidoreductases > 1.3  Acting on the CH-CH group of donors > 1.3.1  With NAD+ or NADP+ as acceptor > 1.3.1.106  cobalt-precorrin-6A reductase

Genes in model organisms:
- Mycobacterium tuberculosis H37Rv: cobK
- Pseudomonas aeruginosa PAO1: PA2909
- Synechocystis sp. PCC 6803: slr0252

Cross-references:
- COG: COG2099
- GO: 0016994

References:
- Scott AI and Roessner CA. Biosynthesis of cobalamin (vitamin B(12)). Biochem Soc Trans 30:613-20 (2002) doi:10.1042/bst0300613
- Kim W et al. Role of the precorrin 6-X reductase gene in cobamide biosynthesis in Methanococcus maripaludis. Archaea 1:375-84 (2005) doi:10.1155/2005/903614
